PreQ1 regulon
Actinobacillus pleuropneumoniae serovar 7 str. AP76, RegPrecise 3

Biological process: Queuosine biosynthesis
Effector: Pre-queuosine1
Regulator family: RF00522
Regulog: PreQ1 - Pasteurellales
Regulator type: RNA regulatory element
Size: 3 genes in 1 operons
Method: comparative genomics reconstruction; positions are relative to the first gene's start codon

Regulated operons:
Operon queC-queD-queE
  Element: CACTCGTGGTTCGAA... at -64 (score 33.4)
  queC (APP7_1153): Queuosine Biosynthesis QueC ATPase
  queD (APP7_1154): Queuosine biosynthesis QueD, PTPS-I
  queE (APP7_1155): Queuosine Biosynthesis QueE Radical SAM
